Pathway figure: Schematic summary of GDNF-delivery strategies tested in human PD patients and rodent models
Paper: GDNF-based therapies, GDNF-producing interneurons, and trophic support of the dopaminergic nigrostriatal pathway. Implications for Parkinson’s disease. Xavier d’Anglemont de Tassigny, et al. Front Neuroanat. 2015;9:10. PMC4327623, F1

Caption: Schematic summary of GDNF-delivery strategies tested in human PD patients and rodent models. AAV, adeno-associated virus; Ad, adenovirus; LV, lentivirus; Lf, lactoferrin; SNpc, substantia nigra pars compacta; DA, dopamine; Cd, caudate nucleus; Put, putamen; BBB, blood-brain-barrier.
